MNXR111857: R08305

Reaction: CO2 (MNXM13) + 2-Phenyl-1,3-propanediol monocarbamate (MNXM6074) + NH4(+) (MNXM729302) = H(+) (MNXM1) + felbamate (MNXM5154) + H2O (WATER)
Mass and charge balanced.
Compounds:
- CO2 (MNXM13; chebi:16526), CO2, charge 0, SMILES O=C=O
- 2-Phenyl-1,3-propanediol monocarbamate (MNXM6074; chebi:80585), C10H13NO3, charge 0, SMILES NC(=O)OCC(CO)C1=CC=CC=C1
- NH4(+) (MNXM729302; chebi:28938), H4N, charge 1, SMILES [H][N+]([H])([H])[H]
- H(+) (MNXM1; mnx:PROTON), H, charge 1, SMILES [H+]
- felbamate (MNXM5154; chebi:4995), C11H14N2O4, charge 0, SMILES NC(=O)OCC(COC(N)=O)C1=CC=CC=C1
- H2O (WATER; mnx:WATER), H2O, charge 0, SMILES [H]O[H]

The same reaction in each source database:
- KEGG R08305: Felbamate + H2O <=> 2-Phenyl-1,3-propanediol monocarbamate + CO2 + Ammonia
- ModelSEED rxn12035 (R08305): H2O + H+ + Felbamate = CO2 + NH3 + 2-Phenyl-1,3-propanediol monocarbamate
